MNXR206356: reaction in the MetaNetX namespace

Reaction: PMF (MNXM01) [side 1] + Phenylalanyl-Tyrosinyl-Lysine (MNXM1560726) [side 1] = PMF (MNXM01) [side 2] + Phenylalanyl-Tyrosinyl-Lysine (MNXM1560726) [side 2]
Mass and charge balanced. Transport between compartments.
Compounds:
- PMF (MNXM01; mnx:PMF), H, charge 1, SMILES [H+]
- Phenylalanyl-Tyrosinyl-Lysine (MNXM1560726; vmhM:phetyrlys), C24H33N4O5, charge 1, SMILES NC(CC1=CC=CC=C1)C(O)=NC(CC1=CC=C(O)C=C1)C(O)=NC(CCCC[NH3+])C(=O)O

The same reaction in each source database:
- VMH PHETYRLYSt: h [extracellular] + Phenylalanyl-Tyrosinyl-Lysine [extracellular] => h [cytosol] + Phenylalanyl-Tyrosinyl-Lysine [cytosol]
